# Cobalamin regulon

Organism: Ralstonia pickettii 12J
Source: RegPrecise 3
Regulator type: RNA regulatory element
Size: 7 genes in 1 operons
Method: comparative genomics reconstruction; positions are relative to the first gene's start codon

Regulated operons:
Operon btuB-btuC-btuD-btuR-cobT-cobS-cobC
  Element: TTAAACTTCGCCCCG... at -389 (score 64.8)
  btuB (Rpic_2667): Outer membrane vitamin B12 receptor BtuB
  btuC (Rpic_2666): Vitamin B12 ABC transporter, permease component BtuC
  btuD (Rpic_2665): Vitamin B12 ABC transporter, ATPase component BtuD
  btuR (Rpic_2664): Cob(I)alamin adenosyltransferase (EC 2.5.1.17)
  cobT (Rpic_2663): Nicotinate-nucleotide--dimethylbenzimidazole phosphoribosyltransferase (EC 2.4.2.21)
  cobS (Rpic_2662): Cobalamin synthase
  cobC (Rpic_2661): Alpha-ribazole-5'-phosphate phosphatase (EC 3.1.3.73)

Biological process: Cobalamin biosynthesis
Effector: Adenosylcobalamin
Regulator family: RF00174
Regulog: Cobalamin - Ralstonia
